xanomeline
Type: synthetic organic, approved drug

Targets:
5-HT1A receptor [HTR1A] (agonist, full agonist; pKi 7.2; human; PMID 9884068)
5-HT1B receptor [HTR1B] (agonist, full agonist; pKi 7.3; human; PMID 9884068)
5-HT1D receptor [HTR1D] (agonist, full agonist; pKi 8.2; human; PMID 9884068)
5-ht1e receptor [HTR1E] (agonist, full agonist; pKi 5.6; human; PMID 9884068)
5-HT1F receptor [HTR1F] (agonist, full agonist; pKi 6.5; human; PMID 9884068)
5-HT2A receptor [HTR2A] (antagonist; pKi 6.9; human; PMID 9884068)
5-HT2B receptor [HTR2B] (antagonist; pKi 7.7; human; PMID 9884068)
5-HT2C receptor [HTR2C] (antagonist; pKi 7.4; human; PMID 9884068)
5-HT6 receptor [HTR6] (agonist, full agonist; pKi 5.9; human; PMID 9884068)
5-HT7 receptor [HTR7] (agonist, full agonist; pKi 6.9; human; PMID 9884068)
M1 receptor [CHRM1] (agonist, partial agonist; pKi 6.7-7.9; human; PMID 9884068, 9614217, 10323594, 36782010)
M2 receptor [CHRM2] (agonist, full agonist; pKi 6.9-7.4; human; PMID 9884068, 10323594, 36782010)
M3 receptor [CHRM3] (agonist, partial agonist; pKi 7.2-7.4; human; PMID 9884068, 10323594, 36782010)
M4 receptor [CHRM4] (agonist, partial agonist; pKi 7.4-7.7; human; PMID 9884068, 10323594, 36782010, 35380782)
M5 receptor [CHRM5] (agonist, partial agonist; pKi 6.7-7.4; human; PMID 9884068, 10323594, 16002459, 36782010)